Automatic matches of the figure's words to Homo sapiens gene names (unchecked): WNT1, WNT2, WNT2B, WNT3, WNT3A, WNT4, WNT6, WNT7A, WNT7B, WNT8A, WNT8B, WNT9A, WNT9B, WNT10A, WNT10B, WNT11, WNT16, WNT5A, WNT5B, FZD1, FZD10, FZD2, FZD3, FZD4, FZD5, FZD6, FZD7, FZD8, FZD9, LDLR, RNU6-664P, PRKCA, PRKCD, PRKCE, PRKCH, DVL1, DVL1P1, PRKCZ, MAPK9, MAPK10, RHOA, RACGAP1, PPP2R5C, CSNK1E, GSK3B, APC, PROC, PAFAH1B1, PLA2G7, TEAD1, USP7, PSMA1, PSMA2, PSMA3, PSMA4, PSMA5, PSMA6, PSMA7, PSMA8, PSMB1, PSMB10, PSMB2, PSMB3, PSMB4, PSMB5, PSMB6, PSMB7, PSMB8, PSMB9, PSMC1, PSMC2, PSMC3, PSMC4, PSMC5, PSMC6, PSMD1, PSMD10, PSMD11, PSMD12, PSMD13, PSMD14, PSMD2, PSMD3, PSMD4, PSMD5, PSMD6, PSMD7, PSMD8, PSMD9, PSME1, PSME2, PSME3, PSMF1, SEM1, USP5, MYC, CEND1, CCND3, FOSL1, JUN, JUNB, JUND, PLAU, LRP1

Caption: See legend to for details. Gene expression in AOM and saline treated rats was compared using GenMAPP pathway analysis. Colors indicate significantly (p < 0.05) up-regulated genes. Numbers show the fold changes. (A) Polysome RNA fraction, (B) Total RNA fraction.
Paper: Identification of Actively Translated mRNA Transcripts in a Rat Model of Early Stage Colon Carcinogenesis. Laurie A. Davidson, et al. Cancer Prev Res (Phila). ;2(11):984-994. PMC2783859, F3a
Pathway figure: Identification of Actively Translated mRNA Transcripts in a Rat Model of Early Stage Colon Carcinogenesis
